Organism: Homo sapiens

Receptors in cell-cell communication lists:
- CD36 (Platelet glycoprotein 4): listed by CellChatDB (via LIANA), CellChatDB v2, Cellinker (via LIANA), OmniPath ligrecextra; THBS signalling; ecm-receptor; KEGG: hsa04512; stimulation; PMID 1379600
- ITGA3+ITGB1: listed by CellChatDB (via LIANA), CellChatDB v2, LIANA consensus, OmniPath ligrecextra; THBS signalling; ecm-receptor; KEGG: hsa04512
- ITGAV+ITGB3: listed by CellChatDB (via LIANA), CellChatDB v2, LIANA consensus, OmniPath ligrecextra; THBS signalling; ecm-receptor; KEGG: hsa04512
- SDC1 (Syndecan-1): listed by CellChatDB (via LIANA), CellChatDB v2, Cellinker (via LIANA), OmniPath ligrecextra; THBS signalling; ecm-receptor; KEGG: hsa04512; stimulation; PMID 1969657
- CD47 (Leukocyte surface antigen CD47): listed by CellChatDB (via LIANA), CellChatDB v2, OmniPath ligrecextra; THBS signalling; ecm-receptor; KEGG: hsa04512; stimulation
- SDC4 (Syndecan-4): listed by CellChatDB (via LIANA), CellChatDB v2, OmniPath ligrecextra; THBS signalling; ecm-receptor; KEGG: hsa04512; stimulation

Ligand: THBS3
Protein name: Thrombospondin-3